Complex: SLX1-SLX4 structure-specific endonuclease complex
Organism: Saccharomyces cerevisiae S288C
Complex Portal accession: CPX-3159
Also called: SLX1-SLX4 structure-specific DNA endonuclease complex

A structure-specific DNA endonuclease that cleaves the phosphodiester backbone on the 3'-side of the DNA branchpoint of branched DNA substrates including stem-loops and Y-structures, replication forks, 5'- and 3'-flaps, and nicked or intact Holliday junctions and is therefore involved in DNA recombination and repair. It is involved in rDNA copy number regulation and appears to act at the termination of rDNA replication.

Gene Ontology: replication fork processing (GO:0031297); Slx1-Slx4 complex (GO:0033557); 5'-flap endonuclease activity (GO:0017108); nuclear chromosome (GO:0000228)

Components:
- divalent metal cation (CHEBI:60240)
- SLX1 (Structure-specific endonuclease subunit SLX1, UniProt P38324)
- SLX4 (Structure-specific endonuclease subunit SLX4, UniProt Q12098)

EC: 3.1.22
Evidence: physical interaction evidence used in manual assertion (ECO:0000353); intact:EBI-1567756
References: PMID 16267268, PMID 12832395